EC 1.5.3.22: coenzyme F420H2 oxidase (BRENDA)
Reaction: 2 reduced coenzyme F420 + O2 = 2 oxidized coenzyme F420 + 2 H2O
Class: Oxidoreductases > Acting on the CH-NH group of donors > With oxygen as acceptor
Synonyms: FprA

Seedorf, H.; Dreisbach, A.; Hedderich, R.; Shima, S.; Thauer, R.K. F420H2 oxidase (FprA) from Methanobrevibacter arboriphilus, a coenzyme F420-dependent enzyme involved in O2 detoxification (2004), Arch. Microbiol., 182, 126-137.
Organisms: Methanobrevibacter arboriphilus, Methanobrevibacter arboriphilus DSM Z 744, Methanothermobacter marburgensis, Methanothermobacter marburgensis DSM 2133
Protein: fprA (B1A7S3) [Methanobrevibacter arboriphilus, Methanobrevibacter arboriphilus DSM Z 744]; fprA (Q50497) [Methanothermobacter marburgensis, Methanothermobacter marburgensis DSM 2133]
Natural substrates and products: 2 reduced coenzyme F420 + O2 -> 2 oxidized coenzyme F420 + 2 H2O (the enzyme is involved in O2 detoxification) [Methanothermobacter marburgensis, Methanobrevibacter arboriphilus, Methanothermobacter marburgensis DSM 2133, Methanobrevibacter arboriphilus DSM Z 744]
Substrates and products: 2 reduced coenzyme F420 + O2 -> 2 oxidized coenzyme F420 + 2 H2O (the enzyme does not use NADH or NADPH as electron donor or H2O2 as electron acceptor) [Methanothermobacter marburgensis, Methanobrevibacter arboriphilus, Methanothermobacter marburgensis DSM 2133, Methanobrevibacter arboriphilus DSM Z 744]
Cofactors: FMN (the 45000 Da protein contains 1 FMN per mol) [Methanothermobacter marburgensis, Methanobrevibacter arboriphilus]
Metals and ions: Fe2+ (the 45000 Da protein harbors a binuclear iron center) [Methanobrevibacter arboriphilus]; Iron (the 45000 Da protein harbors a binuclear iron center) [Methanothermobacter marburgensis]
Inhibitors (-): the reaction is not inhibited by cyanide [Methanobrevibacter arboriphilus, Methanothermobacter marburgensis]
KM: 0.002 mM for O2 (pH 7.6, 37°C) [Methanothermobacter marburgensis, Methanobrevibacter arboriphilus]; 0.03 mM for reduced coenzyme F420 (pH 7.6, 37°C) [Methanothermobacter marburgensis, Methanobrevibacter arboriphilus]
Specific activity: 0.4 µmol/min/mg (pH 7.6, 37°C, cell suspension) [Methanobrevibacter arboriphilus]; 55 µmol/min/mg (pH 7.6, 37°C, purified enzyme) [Methanobrevibacter arboriphilus]
Function: physiological function (the enzyme is involved in O2 detoxification) [Methanothermobacter marburgensis, Methanobrevibacter arboriphilus]
Subunits: x * 43000, SDS-PAGE [Methanothermobacter marburgensis]; x * 45000, SDS-PAGE [Methanobrevibacter arboriphilus]; x * 45300, calculated from sequence [Methanothermobacter marburgensis]; x * 46100, calculated from sequence [Methanobrevibacter arboriphilus]
Molecular weight: 43000 Da (x * 43000, SDS-PAGE) [Methanothermobacter marburgensis]; 45000 Da (x * 45000, SDS-PAGE) [Methanobrevibacter arboriphilus]; 45300 Da (x * 45300, calculated from sequence) [Methanothermobacter marburgensis]; 46100 Da (x * 46100, calculated from sequence) [Methanobrevibacter arboriphilus]
pH optimum: 7.5 [Methanothermobacter marburgensis, Methanobrevibacter arboriphilus]
pH range: 6.5-8.5 (30% of the maximal activity at pH 6.5 and 8.5) [Methanobrevibacter arboriphilus]
Temperature optimum: 37 °C (assay at) [Methanobrevibacter arboriphilus]; 65 °C (assay at) [Methanothermobacter marburgensis]
pI: 5.3 (calculated from sequence) [Methanobrevibacter arboriphilus]
Names used: FprA [Methanothermobacter marburgensis, Methanobrevibacter arboriphilus]

Seedorf, H.; Kahnt, J.; Pierik, A.J.; Thauer, R.K. Si-face stereospecificity at C5 of coenzyme F420 for F420H2 oxidase from methanogenic Archaea as determined by mass spectrometry (2005), FEBS J., 272, 5337-5342.
Organisms: Methanothermobacter marburgensis, Methanothermobacter marburgensis DSM 2133
Protein: fprA (Q50497) [Methanothermobacter marburgensis, Methanothermobacter marburgensis DSM 2133]
Substrates and products: 2 reduced coenzyme F420 + O2 -> 2 oxidized coenzyme F420 + 2 H2O (the enzyme is Si-face specific with respect to C5 of coenzyme F420) [Methanothermobacter marburgensis, Methanothermobacter marburgensis DSM 2133]
pH optimum: 6 (assay at) [Methanothermobacter marburgensis]
Temperature optimum: 30 °C (assay at) [Methanothermobacter marburgensis]
Names used: FprA [Methanothermobacter marburgensis]

Seedorf, H.; Hagemeier, C.H.; Shima, S.; Thauer, R.K.; Warkentin, E.; Ermler, U. Structure of coenzyme F420H2 oxidase (FprA), a di-iron flavoprotein from methanogenic archaea catalyzing the reduction of O2 to H2O (2007), FEBS J., 274, 1588-1599.
Organisms: Methanothermobacter marburgensis, Methanothermobacter marburgensis DSM 2133
Protein: fprA (Q50497) [Methanothermobacter marburgensis, Methanothermobacter marburgensis DSM 2133]
Natural substrates and products: 2 reduced coenzyme F420 + O2 -> 2 oxidized coenzyme F420 + 2 H2O [Methanothermobacter marburgensis, Methanothermobacter marburgensis DSM 2133]
Substrates and products: 2 reduced coenzyme F420 + O2 -> 2 oxidized coenzyme F420 + 2 H2O (the F420H2 oxidase reaction represents a ping-pong process where, in a first reaction, four electrons from the diferrous di-iron and FMNH2 are transferred to the dioxygen, thereby forming two water molecules without the release of reactive oxygen species, and in a second reaction, the two redox centers are re-reduced by two hydride transfer reactions between reduced coenzyme F420 and FMN) [Methanothermobacter marburgensis, Methanothermobacter marburgensis DSM 2133]
Cofactors: FMN (the enzyme contains FMN) [Methanothermobacter marburgensis]
Metals and ions: Fe2+ (di-iron center, in the active reduced state [Fe(II)Fe(II)FMNH2], the two irons are surrounded by four histidines, one aspartate, one glutamate and one bridging aspartate) [Methanothermobacter marburgensis]
Crystal structure: hanging and sitting drop vapor-diffusion method, crystal structures of F420H2 oxidase in a reduced state (2.25 A) and two oxidized states (1.7 A and 2.25 A) [Methanothermobacter marburgensis]
Cloning: overexpression in Escherichia coli [Methanothermobacter marburgensis]
Names used: FprA [Methanothermobacter marburgensis]